dkk1a (ZFIN:ZDB-GENE-090313-406)
Organism: Danio rerio
Type: Gene Ontology causal activity model

Annotated activities:
- dkk1a acts causally upstream of or within neuromast development [PMID 23891113]
- dkk1a acts causally upstream of or within sensory epithelium regeneration [PMID 21911394]